EC 3.7.1.19: 2,6-dihydroxypseudooxynicotine hydrolase

Class: Hydrolases (EC 3.-.-.-) > Acting on carbon-carbon bonds (EC 3.7.-.-) > In ketonic substances (EC 3.7.1.-)
Reaction catalysed:
- 2,6-dihydroxypseudooxynicotine + H2O = 2,6-dihydroxypyridine + 4-(methylamino)butanoate + H(+)
Rhea reactions: 2,6-dihydroxypseudooxynicotine + H2O = 2,6-dihydroxypyridine + 4-(methylamino)butanoate + H(+) (RHEA:34167)
Comments:
- The enzyme, characterized from the soil bacterium Arthrobacter nicotinovorans, participates in nicotine degradation.
Pathways recorded on its proteins:
- Alkaloid degradation; nicotine degradation; 2,6-dihydroxypyridine and 4-(methylamino)butanoate from 6-hydroxypseudooxynicotine (1)

Swiss-Prot proteins (1 in 1 organisms):
- Paenarthrobacter nicotinovorans (Arthrobacter nicotinovorans): Q93NG6
